PDS5A: innate immunity interactions
Curated in InnateDB. Organism: Homo sapiens.

Complex of 11 interactors (physical association). anti tag coimmunoprecipitation, epithelial cell, embryonic kidney cell line, PMID 21903422
Complex of 18 interactors (physical association). anti tag coimmunoprecipitation, epithelial cell, embryonic kidney cell line, PMID 21903422
EED interacts with PDS5A (physical association). anti bait coimmunoprecipitation, epithelial cell, prostate gland, PMID 24457600; affinity chromatography technology, PMID 24457600
EZH2 interacts with PDS5A (physical association). anti bait coimmunoprecipitation, epithelial cell, prostate gland, PMID 24457600; affinity chromatography technology, PMID 24457600
PDS5A interacts with POLR2F (transcriptional regulation; PDS5A dna). chromatin immunoprecipitation assay, lymphocyte, Burkitt lymphoma cell line, PMID 23994473
Ubiquitination reaction involving PDS5A and UBB (ubiquitination reaction). ubiquitinase assay, T cell, T-lymphocyte cell line, PMID 24816145